Relations between molecules in a Homo sapiens pathway from PathBank.
The pairs below are inferred automatically from reactions and complexes. Any citations are for those, not for the pair itself.

- Each of ABCC8, ABCC9, KCNA5, KCND3, KCNE1, KCNE2, KCNH2, KCNIP2, KCNJ11, KCNJ2, KCNJ3, KCNJ4, KCNJ5, KCNJ8, KCNK1, KCNQ1 catalyses a step that precedes the step catalysed by ATP1A1, ATP1A2, ATP1A3, ATP1A4, ATP1B1, ATP1B2, ATP1B3, FXYD2 [PMID 2430951, 2477373, 2559024, 2838329, 8798450, 8918259 and 64 more]; HCN4.
- Each of ALG10B, SNTA1, SNTB1, SNTB2 catalyses a step that precedes the step catalysed by ATP1A1, ATP1A2, ATP1A3, ATP1A4, ATP1B1, ATP1B2, ATP1B3, FXYD2, HCN4.
- Each of ATP1A1, ATP1A2, ATP1A3, ATP1A4, ATP1B1, ATP1B2, ATP1B3, FXYD2 catalyses a step that precedes the step catalysed by ABCC8, ABCC9, KCNA5, KCND3, KCNE1, KCNE2, KCNH2, KCNIP2, KCNJ11, KCNJ2, KCNJ3, KCNJ4, KCNJ5, KCNJ8, KCNK1, KCNQ1 [PMID 2430951, 2477373, 2559024, 2838329, 8798450, 8918259 and 64 more]; ALG10B, SNTA1, SNTB1, SNTB2; DLG1, SCN5A, SCNN1A, SCNN1B, SCNN1D, SCNN1G [PMID 1309946, 1325650, 2430951, 2477373, 2559024, 2838329 and 51 more]; SLC8A1 [PMID 1374913, 2430951, 2477373, 2559024, 2838329, 8021246 and 12 more].
- Each of CACNA1C, CACNA2D2, CACNB1, TRPV5 catalyses a step that precedes the step catalysed by RYR2; SLC8A1 [PMID 1309948, 1374913, 2457808, 2844759, 5961668, 6218823 and 54 more].
- Each of CACNA1G, CACNA1H catalyses a step that precedes the step catalysed by RYR2, SLC8A1.
- Each of DLG1, SCN5A, SCNN1A, SCNN1B, SCNN1D, SCNN1G catalyses a step that precedes the step catalysed by ATP1A1, ATP1A2, ATP1A3, ATP1A4, ATP1B1, ATP1B2, ATP1B3, FXYD2 [PMID 1309946, 1325650, 2430951, 2477373, 2559024, 2838329 and 51 more]; HCN4.
- HCN4 catalyses a step that precedes the step catalysed by ABCC8, ALG10B, DLG1, KCNA5, KCND3, KCNE1, KCNE2, KCNH2, KCNIP2, KCNJ2, KCNJ3, KCNJ4, KCNJ5, KCNJ8, KCNK1, KCNQ1, SCN5A, SCNN1A, SCNN1B, SCNN1D, SCNN1G, SLC8A1, SNTA1, SNTB1, SNTB2; ABCC9, KCNJ11 [PMID 9023774, 9230439, 9452476, 9831708, 10025409, 10219239 and 55 more].
- SLC8A1 catalyses a step that precedes the step catalysed by ATP1A1, ATP1A2, ATP1A3, ATP1A4, ATP1B1, ATP1B2, ATP1B3, FXYD2 [PMID 1374913, 2430951, 2477373, 2559024, 2838329, 8021246 and 12 more]; CACNA1C, CACNA2D2, CACNB1, TRPV5 [PMID 1309948, 1374913, 2457808, 2844759, 5961668, 6218823 and 54 more]; CACNA1G, CACNA1H, HCN4.
- Each of ABCC8, ABCC9, KCNA5, KCND3, KCNE1, KCNE2, KCNH2, KCNIP2, KCNJ11, KCNJ2, KCNJ3, KCNJ4, KCNJ5, KCNJ8, KCNK1, KCNQ1 controls transport of the chemical potassium(1+) [PMID 9023774, 9230439, 9452476, 9831708, 10025409, 10219239 and 51 more].
- Each of ALG10B, DLG1 controls transport of the chemical potassium(1+).
- Each of ATP1A1, ATP1A2, ATP1A3, ATP1A4, ATP1B1, ATP1B2, ATP1B3 controls transport of the chemical sodium(1+) [PMID 2430951, 2477373, 2559024, 2838329, 8798450, 8918259 and 7 more]; potassium(1+) [PMID 2430951, 2477373, 2559024, 2838329, 8798450, 8833915 and 10 more].
- Each of CACNA1C, CACNA2D2 controls transport of the chemical calcium(2+) [PMID 1309948, 2457808, 2844759, 5961668, 6218823, 7641683 and 63 more].
- Each of CACNA1G, CACNA1H controls transport of the chemical calcium(2+).
- Each of CACNB1, TRPV5 controls transport of the chemical calcium(2+) [PMID 1309948, 2457808, 2844759, 5961668, 6218823, 8107964 and 49 more].
- FXYD2 controls transport of the chemical potassium(1+), sodium(1+) [PMID 2430951, 2477373, 2559024, 2838329, 8798450, 8918259 and 7 more].
- HCN4 controls transport of the chemical sodium(1+); potassium(1+) [PMID 9023774, 9230439, 9452476, 9831708, 10025409, 10219239 and 51 more].
- RYR2 controls transport of the chemical calcium(2+) [PMID 2298749, 2321095, 2536303, 7588753, 8809036, 9395096 and 10 more].
- Each of SCN5A, SCNN1A, SCNN1B, SCNN1D, SCNN1G controls transport of the chemical sodium(1+) [PMID 1309946, 1325650, 7720699, 8626462, 8987816, 9037075 and 38 more].
- SLC8A1 controls transport of the chemical calcium(2+), sodium(1+) [PMID 1374913, 8021246, 12406570, 20298697, 26421717].
- Each of SNTA1, SNTB1, SNTB2 controls transport of the chemical sodium(1+).
- Found in complexes with one another: ATP1A1, ATP1A2, ATP1A3, ATP1A4, ATP1B1, ATP1B2, ATP1B3, FXYD2 [PMID 14681455, 18075585, 19542013, 21228272, 25772291, 35803952 and 1 more].
- Found in complexes with one another: ABCC8, ABCC9, KCNJ11, KCNJ8 [PMID 9182806, 9382894, 9488482, 9831708, 10194514, 14681455 and 6 more].
- Found in complexes with one another: SCN5A, SNTA1, SNTB1, SNTB2 [PMID 14681455, 19899002, 29068540].
- Found in complexes with one another: ALG10B, KCNE2, KCNH2 [PMID 10219239, 14681455].
- Found in complexes with one another: CACNA1C, CACNA2D2, CACNB1.
- Found in complexes with one another: CACNA1G, CACNA1H.
- Found in complexes with one another: DLG1, KCNA5.
- Found in complexes with one another: KCND3, KCNIP2.
- Found in complexes with one another: KCNE1, KCNQ1 [PMID 12623297, 14681455, 20974964, 25037568].
- Found in complexes with one another: KCNJ2, KCNJ4.
- Found in complexes with one another: KCNJ3, KCNJ5 [PMID 9478984, 9765280, 14681455].
- Found in complexes with one another: TPM1, TPM2.

Genes (45): ABCC8, ABCC9, ALG10B, ATP1A1, ATP1A2, ATP1A3, ATP1A4, ATP1B1, ATP1B2, ATP1B3, CACNA1C, CACNA1G, CACNA1H, CACNA2D2, CACNB1, DLG1, FXYD2, HCN4, KCNA5, KCND3, KCNE1, KCNE2, KCNH2, KCNIP2, KCNJ11, KCNJ2, KCNJ3, KCNJ4, KCNJ5, KCNJ8, KCNK1, KCNQ1, RYR2, SCN5A, SCNN1A, SCNN1B, SCNN1D, SCNN1G, SLC8A1, SNTA1, SNTB1, SNTB2, TPM1, TPM2, TRPV5
Small molecules (3): calcium(2+); potassium(1+); sodium(1+)

Pathway: Propranolol Action Pathway